SEED subsystem: Pyridoxin (Vitamin B6) Biosynthesis

A scenario is the conversion of a defined substrate into a defined product. Each reaction list is pooled over the scenarios named above it and their alternative paths, so a single conversion may use only some of its reactions.

Scenario: Erythrose4P and Deoxyxylulose5P to Pyridoxal5P
  ATP + Pyridoxal <=> ADP + Pyridoxal phosphate + H+ (EC 2.7.1.35)
  H2O + NAD + D-Erythrose4-phosphate => NADH + 2 H+ + 4-Phosphoerythronate (EC 1.2.1.72)
  NAD + 4-Phosphoerythronate <=> NADH + H+ + 2-Oxo-3-hydroxy-4-phosphobutanoate (EC 1.1.1.290)
  2-Oxoglutarate + 4-(Phosphonooxy)-threonine <=> L-Glutamate + 2-Oxo-3-hydroxy-4-phosphobutanoate (EC 2.6.1.52)
  ATP + PM <=> ADP + H+ + Pyridoxamine phosphate (EC 2.7.1.35)
  H2O + O2 + Pyridoxamine phosphate => NH3 + Pyridoxal phosphate + H2O2 (EC 1.4.3.5)
  Pyruvate + H+ + Glyceraldehyde3-phosphate <=> CO2 + 1-deoxy-D-xylulose5-phosphate (EC 2.2.1.7)
  1-deoxy-D-xylulose5-phosphate + 3-Amino-2-oxopropyl phosphate => 2 H2O + Phosphate + H+ + Pyridoxine phosphate (EC 2.6.99.2)
  O2 + Pyridoxine phosphate => Pyridoxal phosphate + H2O2 (EC 1.4.3.5)
  NAD + 4-(Phosphonooxy)-threonine <=> NADH + H+ + 2-Amino-3-oxo-4-phosphonooxybutyrate (EC 1.1.1.262)
  H+ + 2-Amino-3-oxo-4-phosphonooxybutyrate => CO2 + 3-Amino-2-oxopropyl phosphate
  L-Glutamine + Glyceraldehyde3-phosphate + D-Ribulose5-phosphate => 3 H2O + Phosphate + Pyridoxal phosphate + L-Glutamate + H+
  ATP + Pyridoxol <=> ADP + H+ + Pyridoxine phosphate (EC 2.7.1.-, 2.7.1.35)
  H2O + Pyridoxine phosphate => Phosphate + Pyridoxol (EC 3.1.3.74)

Scenarios: Glyceraldehyde3P and Pyruvate to Deoxyxylulose5P; Pyridoxal to Pyridoxal5P; Pyridoxamine to Pyridoxal5P; Pyridoxine to Pyridoxal5P; Ribulose5P and Glyceraldehyde3P to Pyridoxal5P
  ATP + Pyridoxal <=> ADP + Pyridoxal phosphate + H+ (EC 2.7.1.35)
  H2O + NAD + D-Erythrose4-phosphate => NADH + 2 H+ + 4-Phosphoerythronate (EC 1.2.1.72)
  NAD + 4-Phosphoerythronate <=> NADH + H+ + 2-Oxo-3-hydroxy-4-phosphobutanoate (EC 1.1.1.290)
  2-Oxoglutarate + 4-(Phosphonooxy)-threonine <=> L-Glutamate + 2-Oxo-3-hydroxy-4-phosphobutanoate (EC 2.6.1.52)
  ATP + PM <=> ADP + H+ + Pyridoxamine phosphate (EC 2.7.1.35)
  H2O + O2 + Pyridoxamine phosphate => NH3 + Pyridoxal phosphate + H2O2 (EC 1.4.3.5)
  Pyruvate + H+ + Glyceraldehyde3-phosphate <=> CO2 + 1-deoxy-D-xylulose5-phosphate (EC 2.2.1.7)
  1-deoxy-D-xylulose5-phosphate + 3-Amino-2-oxopropyl phosphate => 2 H2O + Phosphate + H+ + Pyridoxine phosphate (EC 2.6.99.2)
  O2 + Pyridoxine phosphate => Pyridoxal phosphate + H2O2 (EC 1.4.3.5)
  NAD + 4-(Phosphonooxy)-threonine <=> NADH + H+ + 2-Amino-3-oxo-4-phosphonooxybutyrate (EC 1.1.1.262)
  L-Glutamine + Glyceraldehyde3-phosphate + D-Ribulose5-phosphate => 3 H2O + Phosphate + Pyridoxal phosphate + L-Glutamate + H+
  ATP + Pyridoxol <=> ADP + H+ + Pyridoxine phosphate (EC 2.7.1.-, 2.7.1.35)
  H2O + Pyridoxine phosphate => Phosphate + Pyridoxol (EC 3.1.3.74)